# PdxW regulon

Organism: Paenibacillus sp. JDR-2
Source: RegPrecise 3
Regulator type: Transcription factor
Size: 1 genes in 1 operons
Method: comparative genomics reconstruction; positions are relative to the first gene's start codon

Regulated operons:
- pdxO. Site: CTGTAC-(18)-CTGTAC-(10)-GGACAG at -98 (score 8.7). Genes: pdxO (Pjdr2_1506): Pyridoxamine 5'-phosphate oxidase-related, FMN-binding.

Biological process: Pyridoxine/pyridoxal homeostasis
Effector: Pyridoxal-5-phosphate
Regulator family: GntR/MocR
Regulog: PdxW - Bacillales
